Curated chemical-gene interactions, Comparative Toxicogenomics Database
Organism: Mus musculus

Interactions in context:
- [[ABCC1 gene mutant form results in increased susceptibility to Testosterone deficiency] which results in decreased hydroxylation of Testosterone] which results in decreased chemical synthesis of the compound (PMID 22522787)

Effects on cell and tissue processes:
- [Testosterone deficiency results in decreased androgen catabolic process] which results in decreased chemical synthesis of the compound, in Kidney (PMID 22522787)

Compound: 15-hydroxytestosterone (MeSH C035390)
